Ether lipid metabolism in an unnamed organism
Subsystem of iRhto1108C (BioModels MODEL2408140001), a genome-scale metabolic model of an unnamed organism. It holds 1 reaction and 1 gene.
The model assigns no subsystems; reactions are grouped by the KEGG pathway of their KEGG reaction, so a group may be only a fragment of its pathway.

- H2O + 2-acetyl-1-alkyl-sn-glycero-3-phosphocholine (PAF) -> acetate + H+ + 1-alkyl-sn-glycero-3-phosphocholine (lyso PAF) in the cytoplasm. platelet-activating factor acetylhydrolase (EC 3.1.1.47), encoded by rt3915.